Curated chemical-gene interactions, Comparative Toxicogenomics Database (part 2 of 3)
Organism: Mus musculus

- Acad10, Acot1, Acot2, Acot3, Aldh3a2, Cd36, Cda, Ces1g, Clpx, Cmbl, Copz2, Cox6b2, Csrp3, Cyp2b10, Cyp4a10, Cyp4a14, Cyp4a31, Ech1, Gatb, Gpat3, Gstt2, Hjv, Hscb, Hsd17b11, Htatip2, Khdrbs3, Krt23, Nqo1, Pctp, Pdzrn3, Pfkfb1, Plaat3, Pltp, Qpct, Rad51b, Retsat, Rtn4, S100a10, Serpinb1a, Siva1, Slc16a11, Slc16a7, Slc4a4, Spc24, Sulf2, Tenm3, Tmem98, Tmtc2, Trib3, Vnn1 (PMID 24535564)
- Abca1, Abcd3, Acaca, Acat1, Acly, Acox3, Acsl1, Acsl5, Baat, Cyp2b9, Cyp8b1, Dpp4, Ehhadh, Fabp4, Fgf21, Fut1, G6pc1, Gckr, Gpam, Gpd1, Hmgcs2, Lepr, Lipa, Lipe, Ly6d, Mat1a, Mttp, Mvd, Pck2, Pdk1, Pex1, Pnpla3, Ppargc1a, Psmb1, Ptgr3, Serpina12, Slc10a1, Slc27a1, Slc27a4, Slc2a2, Slc37a4 (PMID 24489787)
- Ap2a2, Gadd45b, H1f0, Ier3, Ier5, Magee1, Per1, Phf13, Pou3f1, Rab40c, Rara, Sertad3, Sox4, Txnip, Zic2, Zic5 (PMID 15799026)
- App, Chst11, Cxcl12, Foxa2, Map2, Mycbp2, Myo6, Nrcam, Ntrk2, Pbx1, Prkaa2, Scarb1, Sorl1, Tshz1, Ulk2, Vldlr (PMID 22045034)
- Anxa11, Anxa5, Fasn, Id1, Krt18, Lgals1, Mt1, Mt2, Tagln2, Trip6, Vcl (PMID 15345369)
- Bcl2, Creb1, Emx1, Emx2, Fos, Jun, Trp53 (PMID 9098922)
- Bmp2, Cdx2, Fgf5, Gata4, Mef2c, Myh6, Smad4 (PMID 27237783)
- Bdnf, Ngf, Ngfr, Ntrk1, Tgfa, Tgfb1 (PMID 10689198)
- Abcb11, Abcc2, Slco1a1, Slco1a4, Slco1b2 (PMID 27160211)
- Bmal1, Cry1, Cry2, Per2 (PMID 29229235)
- Cdon, Fam20c, Hbegf, Rgs16 (PMID 27645313)
- Cdx1, Hes7, Sp5, Tbx6 (PMID 27693483)
- Afp, Kdr, Nes (PMID 25137620)
- Brca1, Brca2, Rad51 (PMID 24913804)
- Gabra2, Gabrb3, Grin2a (PMID 36113784)
- Hey2, MEF2, Tbx5 (PMID 20219112)
- Aldh1a1, Gsk3b (PMID 31445079)
- Cdh1, Fut4 (PMID 30578912)
- Cyp1b1, Gsta2 (PMID 17292431)
- Cyp2e1, Dgat2 (PMID 33007364)
- Mesp1, Shh (PMID 26272751)
- Chd7 (PMID 26586927)
- Gad1 (PMID 15737665)
- Pla2g4a (PMID 17594078)
- Ppp1r1b (PMID 24204683)
- Rrm1 (PMID 10716750)
- Tfrc (PMID 39147356)

The compound results in decreased expression of mRNA:
- Aass, Abca2, Abcb8, Abi1, Acsl5, Actl6a, Actr8, Adamts8, Aen, Akap8l, Ambra1, Angel2, Angptl4, Ankrd17, Anp32a, Arc, Arfgap2, Arhgef17, Arid1a, Arid2, Arl4a, Armc10, Arv1, Asf1b, Atf1, Atrx, Aurka, Azin1, Bag2, Bag5, Bak1, Baz1b, Bcat1, Bcat2, Bcl7b, Bcor, Bend5, Bmpr1a, Bpnt1, Bub1b, Cbfb, Cbll1, Cbr3, Ccdc43, Ccdc47, Ccnb1, Ccnd1, Cdc27, Cdc42se1, Cdca5, Cdk16, Cdk6, Cdv3, Cebpz, Cep43, Cept1, Cflar, Chmp3, Clk4, Cnbp, Cnot9, Coil, Cpsf7, Crebzf, Csnk2a1, Cstf1, Cstf2, Ctcf, Ctnnbip1, Cul1, Cul7, Cx3cl1, Cyp4f16, Cysltr1, Dazap1, Ddx3x, Ddx6, Dedd, Dffb, Dhcr24, Dhodh, Dhrs4, Dlc1, Dleu7, Dlg5, Dmrta2, Dnajb12, Dnmt3b, Dph2, Dph5, Dph7, Dppa2, Dtwd1, Dusp7, Duxbl1, Dyrk3, Egln1, Eif3a, Eif3d, Eif4a1, Eif5, Elavl2, Epc1, Epc2, Eps15l1, Eri2, Ess2, Etv5, Eva1a, Evc2, Exo1, F2rl1, Fads2, Fbxo28, Fgf4, Fkbp8, Fstl1, Fut9, Fuz, Gabpb1, Gadd45a, Gadd45g, Gadd45gip1, Galr2, Gar1, Ggps1, Gnl3, Golt1b, Gpr19, Grk2, Gtpbp4, Gtsf1l, Guf1, H2ax, Hax1, Hmgxb4, Hnrnpr, Hsd3b7, Hsdl2, Hsf1, Hspd1, Igf2bp1, Igfbp3, Ilkap, Impa1, Ints12, Ints2, Ip6k1, Itfg2, Ivd (PMID 21427059)
- Kat2a, Kat5, Kbtbd4, Kcnk1, Kctd5, Kdm6a, Keap1, Kif2c, Klf3, Kpna1, Lancl2, Lck, Lix1, Lmf1, Lrrc2, Lrrc34, Luzp1, Map3k11, Map3k4, Map3k7, Map4k5, Mapk8, Mapre1, Mbd3, Mbd6, Mcf2, Mcm3, Mcrs1, Mdm4, Meaf6, Med11, Mettl21a, Mkks, Mob4, Mpdu1, Mphosph9, Mpped2, Mre11a, Mrps2, Mrps30, Msl1, Msl2, Msrb2, Myo1f, Nbn, Ncor1, Ndst2, Nefl, Net1, Nfatc4, Nfyc, Nhlrc2, Nif3l1, Nkap, Nme3, Nop58, Nr0b1, Nrf1, Nsmaf, Nubp1, Nudt1, Nup188, Nup54, Oga, Ogfr, Orc5, Pafah1b2, Paics, Pank1, Papola, Pcbp4, Pced1b, Pcolce2, Pde7a, Pdgfc, Pdxk, Pex12, Pex14, Phax, Piga, Pip4p2, Pitpnb, Pla2g4b, Plekha3, Plekha5, Pnrc2, Poldip2, Polr3d, Pon2, Pop1, Pou2f1, Ppp1r12a, Ppp1r8, Ppp2r2a, Ppp2r3c, Ppp5c, Prdm5, Prkacb, Prkd3, Pum3, Qrsl1, Rab11b, Rac1, Rad23b, Rarg, Rbbp9, Rbm14, Rbm15b, Rbm25, Rbm4b, Rbmxl1, Rbpms2, Rela, Ripk1, Rnf17, Rnf8, Rpa2, Rpf2, Rpp25, Rpusd4, Rrm2, Rsrc2, Rwdd2b, Rybp, Sass6, Scpep1, Sec61a2, Secisbp2, Senp6, Serpinf1, Setd4, Sfmbt2, Sh3bp4, Siah1b, Ska2, Slc25a26, Slc30a7, Slc35a4, Slc38a1, Slc40a1, Slc4a3, Slc7a3, Smad2, Snx1, Snx14, Socs2, Sp1, Spin1, Spry2, Spry4 (PMID 21427059)
- Srek1, Srsf10, Srsf2, Srsf5, Stk39, Strn4, Sulf1, Supt20, Suv39h1, Suv39h2, Syap1, Tbl1xr1, Tbrg4, Tcof1, Tdrd3, Tead2, Tgif1, Thrap3, Tia1, Tlcd1, Tle4, Tm9sf4, Tmem186, Tmem209, Tmem254, Tmem63a, Tmem97, Tmpo, Tpst1, Trh, Trim28, Trub2, Tspan31, Tut1, Txndc5, Txnl4a, Ubl4a, Ubxn8, Uck1, Uck2, Utf1, Utp20, Utp23, Vangl2, Vcl, Vta1, Wac, Wars2, Wdr33, Wdr4, Wdr43, Wdr53, Wdr77, Xpo5, Xrcc2, Yars2, Yju2, Yy1, Zcchc10, Zdhhc3, Zfp146, Zfp207, Zfp219, Zfp24, Zfp263, Zfp280d, Zfp407, Zfp418, Zfp433, Zfp444, Zfp462, Zfp532, Zfp566, Zfp64, Zfp830, Zfp84, Zfp873, Zfx, Zic3, Zic5, Zng1 (PMID 21427059)
- Amy1, Ano1, B3galt2, Barhl2, Brinp3, Cacng3, Calml4, Cbln2, Ccdc85a, Cdh12, Chrm3, Clvs2, Cnpy1, Cntn6, Cpm, Cyp4f15, Ddn, Dmbx1, Dscam, En2, Eomes, Fam163a, Fezf2, Frmd3, Gabra1, Gabra2, Gabrb2, Gabrg2, Gabrr1, Gad1, Gad2, Gata3, Gjd2, Glra2, Gria1, Grm1, Grm5, Grm8, Helt, Kcnd2, Lgi1, Lhx1, Lmo1, Lrfn5, Lrp1b, Lypd1, Marchf1, Mir124a-1, Mir1251, Mir128-1, Mir129-1, Mir135a-1, Mir135a-2, Mir135b, Mir137, Mir153, Mir181c, Mir210, Mir301, Mir302d, Mir3099, Mir326, Mir342, Mir363, Mir383, Mir384, Mir425, MIR4324, Mir449a, MIR486-1, Mir491, Mir501, Mir592, Mir671, Mir92b, Mir93, Mir935, Ndst3, Nkain2, Npnt, Olig1, Omg, Otx1, Ovgp1, Pax7, Pcdh11x, Pgap1, Phyhd1, Pou6f2, Ptchd1, Ralyl, Rasgrp1, Rgs2, Rspo2, Rspo3, Serpinb1a, Slc17a6, Slc27a2, Slc44a5, Slc7a11, Sox14, Sphkap, Spock3, Spry1, St6gal2, Stx3, Tal2, Tfap2b, Tenm1, Tfap2d, Trhde, Trhr, Trpm3, Ttr, Tubb3, Unc5d, Vsnl1, Vstm2a, Wnt8b, Zfpm2, Zic4 (PMID 24896083)
- Adar, Ahsa2, Axin1, Bcl10, Bptf, Brd8, Btbd19, Ccl17, Ccnl2, Cep41, Cnot3, Cr1l, Crebbp, Crtap, Cxcl12, Cyp26a1, D4Ertd298e, Ddx3y, Deaf1, Dvl1, Ebf1, Efs, Eif4g2, Eif5a, Enah, Fasn, Fgf15, Fgfr1, Fiz1, Folr1, Foxd3, Foxp1, Gdf3, Gemin5, Gjb3, Grb10, Gtf2i, Gtf3c6, Hdlbp, Hipk1, Hmga2, Hnrnpu, Il10, Irx5, Isy1, Jarid2, Jmjd6, Kdm8, Klf5, Ldlr, Lefty1, Lmo4, Lrp6, Lrrc8d, Marcksl1, Maz, Mepce, Msx1, Mybbp1a, Mycn, Hemk2, Nap1l1, Nckap1, Nop2, Nolc1, Nsd1, Nup50, Otx2, Pced1a, Phlda3, Pigt, Pim2, Pmepa1, Pmf1, Polr1a, Pop7, Ppan, Pprc1, Prmt1, Ptpn9, Pus3, Rab23, Rabl3, Rrp1b, Sall1, Sall4, Seh1l, Setd1a, Setmar, Slc16a13, Slc20a2, Slc35d1, Smarcc1, Srm, Syncrip, Tagap, Tmed1, Tnrc6a, Top3b, Tor1aip1, Trib1, Tsc1, Txn2, Ubtf, Upp1, Usf2, Utp25, Utp4, Vangl1, Xpo4, Ythdf2, Zfp282, Zfp628, Zfp668, Zfp689, Zfp777 (PMID 19136453)
- Adnp, Amfr, Anp32b, Apex1, Apex2, Atf4, Atp7a, Bok, Casd1, Cd2bp2, Cdca7, Cdk2ap1, Cers2, Cetn3, Clk1, Csnk1d, Ctps1, Cyth2, Eif4e, Enc1, F2r, Gja1, Gjc1, Grwd1, Hapln1, Hif1a, Hirip3, Hmgb3, Hmgn2, Hnrnph1, Hunk, Id3, Ing5, Jag1, Kctd15, Kpnb1, Mat2a, Mmp14, Mrpl32, Mta2, Ncoa5, Nudt3, Pabpc1, Patz1, Pcbp1, Phf23, Phip, Phlda1, Pomgnt1, Ptp4a1, Rbm12, Rbm39, Rgs19, Rrs1, Sall2, Sfpq, Slc38a2, Smad4, Smarce1, Snrpd1, Snx10, Son, Srsf12, Srsf6, Srsf7, Stag1, Sumo3, Sinhcaf, Tfrc, Timm10, Tmem164, Top1, Topors, Traf4, Trim59, Tubb5, Txn1, Ube2e3, Ubox5, Wtap, Yap1, Ywhah, Zbed3, Zfp710 (PMID 20546886)
- Adgrf1, Alas2, Aox3, Bco1, C8b, Cyp2c70, Cyp2u1, Cyp39a1, Cyp7b1, Dact1, Dnajb11, Egfr, Enho, Ero1b, F11, Fkbp11, Foxa3, Hsd3b5, Inhba, Mfhas1, Sdr9c7, Serpina11, Serpina12, Serpina3m, Serpina9, Shld2, Slc17a2, Slc41a2, Tff3, Ugt2b38 (PMID 24535564)
- Cyp26b1, Cyp51, Dlx5, Ecsit, Epha2, Esrrb, Etv4, Fdft1, Fdps, Fgf8, Hes3, Hmgcr, Hsd17b7, Idi1, Insig1, Insig2, Itga8, Msmo1, Msx2, Mvd, Mvk, Pmvk, Socs3, Sod2, Tbx3, Tm7sf2, Vasp, Vegfc (PMID 22045034)
- Ankrd1, Ap1s2, Ccne2, Ccnl1, Cryab, Egr2, Fbxo5, Gas2, Gas5, Gt(ROSA)26Sor, Hnrnpa1, Kbtbd8, Mcl1, Mllt11, Nfkbia, Rpl3, Sirt1, Smyd1, Tef, Zfp105, Zfp11, Zfp52 (PMID 15799026)
- Camk2a, Chrdl1, Egr1, Fam20a, Gabrr2, Ndfip1, Ntn1, Olig2, Plxnb3, Prdm8, Ptgds, Robo1, Rtn4r, S100b, S1pr1, Sema5b, Slc6a7, Slit2, Smarca2, Snapin, Stx5a (PMID 29261810)
- Afp, Cer1, Hdac7, Kdr, Nes, Nrcam, Vegfa, Wnt3 (PMID 26272751)
- Cyp1b1, Cyp4a14, Cyp4a31, Fgf21, Fkbp5, Fmo3, H2-Ea, Hspa2 (PMID 17292431)
- Col10a1, Col2a1, Runx2, Sox5, Sox6, Sox9 (PMID 23042728)
- Fth1, Ftl1, Gpx4, Hmox1, Nfe2l2 (PMID 39147356)
- Anxa2, Cdh1, Hdac1, Tfap2a (PMID 31445079)
- Akt1, Akt2, Ep300 (PMID 32445665)
- Aldh1a2, Lfng, Meox1 (PMID 27693483)
- Brca1, Brca2, Rad51 (PMID 24913804)
- Foxa2, Pou5f1, T (PMID 27237783)
- Flt1, Nrp1 (PMID 37207908)
- G6pc1, Ppp2r2d (PMID 17963808)
- Gfap, Snai2 (PMID 30578912)
- Bdnf (PMID 20603192)
- Cntf (PMID 10689198)
- Grik2 (PMID 19596362)
- Hoxa2 (PMID 19655241)
- Ikbke (PMID 27645313)
- Map2 (PMID 22131109)
- Star (PMID 20732403)

The compound results in increased expression of protein:
- Il6, Nos2, Rela, Tnf (PMID 30273971)
- Aif1, Il1b, Ptgs2 (PMID 31369746)
- Abcb1a, Abcg2 (PMID 30897286)
- Acsl4, Tfrc (PMID 39147356)
- Calb1, Ppp1r1b (PMID 24204683)
- Cd36, Dgat2 (PMID 33007364)
- Cdkn1b, H2ax (PMID 21708246)
- Cdh1 (PMID 19628293)
- Fos (PMID 37207798)
- Gata4 (PMID 27237783)
- Pla2g4a (PMID 17594078)
- Trp53 (PMID 16112698)
- Wfs1 (PMID 19125190)

The compound results in decreased expression of protein:
- Fth1, Ftl1, Gpx4, Hmox1, Nfe2l2, Slc7a11 (PMID 39147356)
- Col10a1, Col1a1, Col2a1 (PMID 26251326)
- Cdh1, Pdgfrb (PMID 29845424)
- Crebbp, Rela (PMID 27381264)
- Myb, Pim1 (PMID 16112698)
- Nr3c1, Prkca (PMID 15249158)
- Grik2 (PMID 19596362)
- H2ax (PMID 21708246)
- Hoxa2 (PMID 19655241)
- Nfkb1 (PMID 28865949)

The compound analog results in decreased expression of mRNA:
- Atrx, Azin1, Eri2, Etv5, F2r, Fgf4, Fstl1, Gja1, Igsf8, Nphp4, Sass6, Slc20a2, Thrap3, Tle4, Zfp24, Zfp873 (PMID 21427059)
- Msx2 (PMID 30578912)

The compound results in decreased palmitoylation of protein:
- Akap5, Dlg5, Flot1, Fyn, Grip1 (PMID 26348896)

The compound analog results in increased expression of mRNA:
- Ddit3, Farp2, Foxc1, Mdm4 (PMID 21427059)

The compound results in increased cleavage of protein:
- Casp3 (PMID 19136453)
- Casp9 (PMID 29845424)
- Parp1 (PMID 24913804)

The compound results in decreased methylation of promoter:
- Gad1, Reln (PMID 20716949)

The compound affects the localization of protein:
- Brd2 (PMID 25769527)

The compound results in increased expression of protein modified form:
- Casp3 (PMID 21708246)

The compound results in decreased methylation of gene:
- Chd7 (PMID 26586927)

The compound results in increased acylation of protein:
- H3f4 (PMID 15737665)

The compound results in increased acetylation of protein:
- H4c16 (PMID 15103026)

The compound results in decreased activity of protein:
- Hdac1 (PMID 32496642)

The compound results in decreased phosphorylation of protein:
- Rela (PMID 28865949)

Interactions in context:
- ferrostatin-1 inhibits the reaction [the compound results in increased expression of ACSL4 protein] (PMID 39147356)
- the compound inhibits the reaction [4-nitrobenzaldehyde affects the reduction of AKR7A5 protein] (PMID 12604212)
- the compound inhibits the reaction [Dexamethasone results in increased expression of AMPD3 mRNA] (PMID 23946490)
- the compound inhibits the reaction [Kainic Acid results in increased expression of BAX protein] (PMID 25453207)
- [the compound co-treated with BDNF protein] results in decreased expression of BCL11B protein (PMID 24204683)
- 4-benzyl-2-methyl-1,2,4-thiadiazolidine-3,5-dione promotes the reaction [the compound inhibits the reaction [Kainic Acid results in decreased expression of BCL2 protein]] (PMID 25453207)
- ABT-737 inhibits the reaction [BCL2 protein results in decreased susceptibility to the compound] (PMID 19060243)
- BCL2 protein results in decreased susceptibility to the compound (PMID 19060243)
- the compound inhibits the reaction [Kainic Acid results in decreased expression of BCL2 protein] (PMID 25453207)
- ABT-737 inhibits the reaction [BCL2L1 protein results in decreased susceptibility to the compound] (PMID 19060243)
- BCL2L1 protein results in decreased susceptibility to the compound (PMID 19060243)
- BCL2L2 protein results in decreased susceptibility to the compound (PMID 19060243)
- the compound inhibits the reaction [BDNF protein results in increased expression of NAB2 protein] (PMID 24204683)
- the compound inhibits the reaction [BDNF protein results in increased expression of PPP1R1B protein] (PMID 24204683)
- 4-benzyl-2-methyl-1,2,4-thiadiazolidine-3,5-dione promotes the reaction [the compound inhibits the reaction [Kainic Acid results in increased cleavage of CASP3 protein]] (PMID 25453207)
- the compound inhibits the reaction [Kainic Acid results in increased cleavage of CASP3 protein] (PMID 25453207)
- the compound results in increased cleavage of and results in increased activity of CASP3 protein (PMID 26251326)
- the compound inhibits the reaction [Dexamethasone results in increased expression of CAVIN2 mRNA] (PMID 23946490)
- Acetylcysteine inhibits the reaction [the compound results in increased expression of CD36 mRNA] (PMID 33007364)
- Acetylcysteine inhibits the reaction [the compound results in increased expression of CD36 protein] (PMID 33007364)
- allyl sulfide inhibits the reaction [the compound results in increased expression of CD36 mRNA] (PMID 33007364)
- allyl sulfide inhibits the reaction [the compound results in increased expression of CD36 protein] (PMID 33007364)
- [Decitabine co-treated with the compound] results in increased expression of CDKN1A mRNA (PMID 19155313)
- the compound inhibits the reaction [Dexamethasone results in decreased expression of CDON mRNA] (PMID 27645313)
- 4-(2-(5,6-dihydro-5,5-dimethyl-8-(2-phenylethynyl)naphthalen-2-yl)ethen-1-yl)benzoic acid inhibits the reaction [the compound results in increased expression of CDX1 mRNA] (PMID 27693483)
- [the compound co-treated with 6-bromoindirubin-3'-oxime] results in increased expression of CDX1 mRNA (PMID 27693483)
- the compound inhibits the reaction [IL3 protein results in increased expression of CISH mRNA] (PMID 25769527)
- benzyloxycarbonylleucyl-leucyl-leucine aldehyde inhibits the reaction [the compound results in decreased expression of CREBBP protein] (PMID 27381264)
- 4-(2-(5,6-dihydro-5,5-dimethyl-8-(2-phenylethynyl)naphthalen-2-yl)ethen-1-yl)benzoic acid inhibits the reaction [the compound results in increased expression of CYP26A1 mRNA] (PMID 27693483)
- [the compound co-treated with 6-bromoindirubin-3'-oxime] affects the expression of CYP26A1 mRNA (PMID 27693483)
- allyl sulfide inhibits the reaction [the compound results in increased expression of and results in decreased activity of CYP2E1 protein] (PMID 33007364)
- allyl sulfide inhibits the reaction [the compound results in increased expression of CYP2E1 mRNA] (PMID 33007364)
- the compound results in increased expression of and results in decreased activity of CYP2E1 protein (PMID 33007364)
- the compound inhibits the reaction [Dexamethasone results in increased expression of DENND2B mRNA] (PMID 23946490)
- Acetylcysteine inhibits the reaction [the compound results in increased expression of DGAT2 mRNA] (PMID 33007364)
- Acetylcysteine inhibits the reaction [the compound results in increased expression of DGAT2 protein] (PMID 33007364)
- allyl sulfide inhibits the reaction [the compound results in increased expression of DGAT2 mRNA] (PMID 33007364)
- allyl sulfide inhibits the reaction [the compound results in increased expression of DGAT2 protein] (PMID 33007364)
- [Trimethoprim results in decreased activity of DHFR protein] which results in increased susceptibility to the compound (PMID 8318756)
- the compound inhibits the reaction [Dexamethasone results in increased expression of FAM107A mRNA] (PMID 23946490)
- the compound inhibits the reaction [Dexamethasone results in decreased expression of FAM20C mRNA] (PMID 27645313)
- the compound promotes the reaction [GLI3 gene mutant form affects the expression of FGF8 mRNA] (PMID 16359493)
- Folic Acid promotes the reaction [FOLR2 mutant form results in increased susceptibility to the compound] (PMID 14745917)
- FOLR2 mutant form results in increased susceptibility to the compound (PMID 14745917)
- 10,10-bis(4-pyridinylmethyl)-9(10H)-anthracenone inhibits the reaction [the compound inhibits the reaction [Kainic Acid results in increased expression of FOS protein]] (PMID 26348896)
- the compound inhibits the reaction [Kainic Acid results in increased expression of FOS protein] (PMID 26348896)
- the compound promotes the reaction [IL3 protein results in increased expression of FOS mRNA] (PMID 25769527)
- Deferoxamine inhibits the reaction [the compound results in decreased expression of FTH1 mRNA] (PMID 39147356)
- ferrostatin-1 inhibits the reaction [the compound results in decreased expression of FTH1 mRNA] (PMID 39147356)
- Deferoxamine inhibits the reaction [the compound results in decreased expression of FTL1 protein] (PMID 39147356)
- ferrostatin-1 inhibits the reaction [the compound results in decreased expression of FTL1 protein] (PMID 39147356)
- the compound inhibits the reaction [MECP2 binds to GAD1 promoter] (PMID 16113080)
- the compound inhibits the reaction [Methionine results in decreased expression of GAD1 protein] (PMID 20442623)
- the compound promotes the reaction [Chlorpromazine results in decreased methylation of GAD1 promoter] (PMID 19110320)
- the compound promotes the reaction [Clozapine results in decreased methylation of GAD1 promoter] (PMID 18757738)
- the compound promotes the reaction [Sulpiride results in decreased methylation of GAD1 promoter] (PMID 18757738)
- GLI3 gene mutant form results in increased susceptibility to the compound (PMID 16359493)
- GLI3 protein results in decreased susceptibility to the compound (PMID 16359493)
- the compound inhibits the reaction [Dexamethasone results in increased expression of GLUL mRNA] (PMID 23946490)
- Deferoxamine inhibits the reaction [the compound results in decreased expression of GPX4 mRNA] (PMID 39147356)
- Deferoxamine inhibits the reaction [the compound results in decreased expression of GPX4 protein] (PMID 39147356)
- ferrostatin-1 inhibits the reaction [the compound results in decreased expression of GPX4 mRNA] (PMID 39147356)
- ferrostatin-1 inhibits the reaction [the compound results in decreased expression of GPX4 protein] (PMID 39147356)
- 4-benzyl-2-methyl-1,2,4-thiadiazolidine-3,5-dione promotes the reaction [the compound inhibits the reaction [Kainic Acid results in decreased phosphorylation of GSK3B protein]] (PMID 25453207)
- the compound inhibits the reaction [Kainic Acid results in decreased phosphorylation of GSK3B protein] (PMID 25453207)
- [Decitabine co-treated with the compound] results in increased acetylation of H4C16 protein (PMID 19155313)
- KDM1A protein affects the reaction [the compound inhibits the reaction [Dexamethasone results in decreased expression of HBEGF mRNA]] (PMID 27645313)
- the compound inhibits the reaction [Dexamethasone results in decreased expression of HBEGF mRNA] (PMID 27645313)
- KDM1A protein affects the reaction [the compound inhibits the reaction [Dexamethasone results in decreased expression of HES1 mRNA]] (PMID 27645313)
- the compound inhibits the reaction [Dexamethasone results in decreased expression of HES1 mRNA] (PMID 27645313)
- 4-(2-(5,6-dihydro-5,5-dimethyl-8-(2-phenylethynyl)naphthalen-2-yl)ethen-1-yl)benzoic acid inhibits the reaction [the compound results in increased expression of HES7 mRNA] (PMID 27693483)
- ferrostatin-1 inhibits the reaction [the compound results in decreased expression of HMOX1 protein] (PMID 39147356)
- 4-(2-(5,6-dihydro-5,5-dimethyl-8-(2-phenylethynyl)naphthalen-2-yl)ethen-1-yl)benzoic acid inhibits the reaction [the compound results in increased expression of HOXA1 mRNA] (PMID 27693483)
- [the compound co-treated with 6-bromoindirubin-3'-oxime] affects the expression of HOXA1 mRNA (PMID 27693483)
- Ascorbic Acid inhibits the reaction [the compound results in decreased expression of HOXA2 mRNA] (PMID 19655241)
- the compound inhibits the reaction [WFS1 protein binds to HSP90B1 protein] (PMID 19125190)
- the compound inhibits the reaction [Dextroamphetamine results in increased expression of IDO1 protein] (PMID 31760073)
- KDM1A protein affects the reaction [the compound inhibits the reaction [Dexamethasone results in decreased expression of IGSF9 mRNA]] (PMID 27645313)
- the compound inhibits the reaction [Dexamethasone results in decreased expression of IGSF9 mRNA] (PMID 27645313)
- [the compound co-treated with coenzyme Q10] inhibits the reaction [Benzene results in increased expression of IL10 protein] (PMID 35090963)
- alpha-methylhistamine inhibits the reaction [Histamine H3 Antagonists inhibits the reaction [the compound results in increased expression of IL1B protein]] (PMID 31369746)
- Donepezil inhibits the reaction [the compound results in increased expression of IL1B protein] (PMID 31369746)
- Histamine H3 Antagonists inhibits the reaction [the compound results in increased expression of IL1B protein] (PMID 31369746)
- the compound inhibits the reaction [IL3 protein results in increased expression of MYC mRNA] (PMID 25769527)
- the compound inhibits the reaction [IL3 protein results in increased expression of OSM mRNA] (PMID 25769527)
- Agmatine inhibits the reaction [the compound results in increased expression of IL6 protein] (PMID 30273971)
- alpha-methylhistamine inhibits the reaction [Histamine H3 Antagonists inhibits the reaction [the compound results in increased expression of IL6 protein]] (PMID 31369746)
- Donepezil inhibits the reaction [the compound results in increased expression of IL6 protein] (PMID 31369746)
- Histamine H3 Antagonists inhibits the reaction [the compound results in increased expression of IL6 protein] (PMID 31369746)
- KDM1A protein affects the reaction [the compound inhibits the reaction [Dexamethasone results in decreased expression of RGS16 mRNA]] (PMID 27645313)
- MCL1 protein results in decreased susceptibility to the compound (PMID 19060243)
- the compound inhibits the reaction [MECP2 binds to RELN promoter] (PMID 16113080)
- 4-(2-(5,6-dihydro-5,5-dimethyl-8-(2-phenylethynyl)naphthalen-2-yl)ethen-1-yl)benzoic acid inhibits the reaction [the compound results in decreased expression of MEOX1 mRNA] (PMID 27693483)
- the compound inhibits the reaction [Dexamethasone results in decreased expression of MEX3A mRNA] (PMID 27645313)
- Folic Acid inhibits the reaction [the compound results in decreased expression of MYB protein] (PMID 16112698)
- Pantothenic Acid inhibits the reaction [the compound results in decreased expression of MYB protein] (PMID 16112698)
- Deferoxamine inhibits the reaction [the compound results in decreased expression of NFE2L2 protein] (PMID 39147356)
- ferrostatin-1 inhibits the reaction [the compound results in decreased expression of NFE2L2 protein] (PMID 39147356)
- NFE2L2 protein affects the susceptibility to the compound (PMID 25454122)
- Agmatine inhibits the reaction [the compound results in increased expression of NOS2 protein] (PMID 30273971)
- alpha-methylhistamine inhibits the reaction [Histamine H3 Antagonists inhibits the reaction [the compound results in increased expression of NOS2 protein]] (PMID 31369746)
- Donepezil inhibits the reaction [the compound results in increased expression of NOS2 protein] (PMID 31369746)
- Histamine H3 Antagonists inhibits the reaction [the compound results in increased expression of NOS2 protein] (PMID 31369746)
- 2-(2-amino-3-methoxyphenyl)-4H-1-benzopyran-4-one promotes the reaction [the compound inhibits the reaction [Corticosterone results in increased activity of NR3C1 protein]] (PMID 15249158)
- pyrazolanthrone inhibits the reaction [the compound inhibits the reaction [Corticosterone results in increased activity of NR3C1 protein]] (PMID 15249158)
- the compound inhibits the reaction [Corticosterone results in increased activity of NR3C1 protein] (PMID 15249158)
- Folic Acid inhibits the reaction [the compound results in decreased expression of PIM1 protein] (PMID 16112698)
- Pantothenic Acid inhibits the reaction [the compound results in decreased expression of PIM1 protein] (PMID 16112698)
- PLAT gene mutant form results in decreased susceptibility to the compound (PMID 23378038)
- [the compound co-treated with 6-bromoindirubin-3'-oxime] results in decreased expression of POU5F1 mRNA (PMID 27693483)
- the compound inhibits the reaction [Dexamethasone results in increased expression of PRAG1 mRNA] (PMID 23946490)
- [Decitabine co-treated with the compound] results in increased expression of PTCH1 mRNA (PMID 19155313)
- alpha-methylhistamine inhibits the reaction [Histamine H3 Antagonists inhibits the reaction [the compound results in increased expression of PTGS2 protein]] (PMID 31369746)
- Donepezil inhibits the reaction [the compound results in increased expression of PTGS2 protein] (PMID 31369746)
- Histamine H3 Antagonists inhibits the reaction [the compound results in increased expression of PTGS2 protein] (PMID 31369746)
- Agmatine inhibits the reaction [the compound results in increased expression of RELA protein] (PMID 30273971)
- alpha-methylhistamine inhibits the reaction [Histamine H3 Antagonists inhibits the reaction [the compound results in increased expression of RELA protein]] (PMID 31369746)
- Donepezil inhibits the reaction [the compound results in increased expression of RELA protein] (PMID 31369746)
- Histamine H3 Antagonists inhibits the reaction [the compound results in increased expression of RELA protein] (PMID 31369746)
- the compound inhibits the reaction [Methionine results in decreased expression of RELN protein] (PMID 20442623)
- the compound inhibits the reaction [Methionine results in increased methylation of RELN promoter] (PMID 15737665)
- the compound promotes the reaction [Clozapine results in decreased methylation of RELN promoter] (PMID 18757738)
- the compound promotes the reaction [Sulpiride results in decreased methylation of RELN promoter] (PMID 18757738, 19110320)
- the compound inhibits the reaction [Dexamethasone results in decreased expression of RGS16 mRNA] (PMID 27645313)
- SERPINE1 gene mutant form results in increased susceptibility to the compound (PMID 23378038)
- the compound inhibits the reaction [Dexamethasone results in increased expression of SGK1 mRNA] (PMID 23946490)
- the compound inhibits the reaction [manganese chloride results in decreased expression of SLC1A2 mRNA] (PMID 29778792)
- the compound inhibits the reaction [manganese chloride results in decreased expression of SLC1A2 protein] (PMID 29778792)
- the compound inhibits the reaction [Manganese results in decreased expression of SLC1A2 mRNA] (PMID 28610743)
- the compound inhibits the reaction [Manganese results in decreased expression of SLC1A2 protein] (PMID 28610743)
- the compound inhibits the reaction [manganese chloride results in decreased expression of SLC1A3 mRNA] (PMID 29778792)
- the compound inhibits the reaction [manganese chloride results in decreased expression of SLC1A3 protein] (PMID 29778792)
- the compound inhibits the reaction [Manganese results in decreased expression of SLC1A3 mRNA] (PMID 28610743)
- the compound inhibits the reaction [Manganese results in decreased expression of SLC1A3 protein] (PMID 28610743)
- SLC22A7 protein results in increased uptake of the compound (PMID 12065749)
- the compound inhibits the reaction [Dexamethasone results in increased expression of SLC35D1 mRNA] (PMID 23946490)
- Deferoxamine inhibits the reaction [the compound results in increased expression of SLC40A1 mRNA] (PMID 39147356)
- ferrostatin-1 inhibits the reaction [the compound results in increased expression of SLC40A1 mRNA] (PMID 39147356)
- SLC4A2 protein results in increased uptake of the compound (PMID 9563070)
- Deferoxamine inhibits the reaction [the compound results in decreased expression of SLC7A11 mRNA] (PMID 39147356)
- Deferoxamine inhibits the reaction [the compound results in decreased expression of SLC7A11 protein] (PMID 39147356)
- ferrostatin-1 inhibits the reaction [the compound results in decreased expression of SLC7A11 mRNA] (PMID 39147356)
- ferrostatin-1 inhibits the reaction [the compound results in decreased expression of SLC7A11 protein] (PMID 39147356)
- the compound inhibits the reaction [Dextroamphetamine results in decreased activity of SOD2 protein] (PMID 31760073)
- the compound inhibits the reaction [8-Bromo Cyclic Adenosine Monophosphate results in increased expression of STAR mRNA] (PMID 20732403)
- the compound inhibits the reaction [8-Bromo Cyclic Adenosine Monophosphate results in increased expression of STAR protein] (PMID 20732403)
- 4-(2-(5,6-dihydro-5,5-dimethyl-8-(2-phenylethynyl)naphthalen-2-yl)ethen-1-yl)benzoic acid inhibits the reaction [the compound results in increased expression of T mRNA] (PMID 27693483)
- Deferoxamine inhibits the reaction [the compound results in increased expression of TFRC mRNA] (PMID 39147356)
- ferrostatin-1 inhibits the reaction [the compound results in increased expression of TFRC mRNA] (PMID 39147356)
- the compound inhibits the reaction [Dexamethasone results in increased expression of TGM2 mRNA] (PMID 23946490)
- the compound inhibits the reaction [manganese chloride results in decreased expression of TH mRNA] (PMID 29778792)
- the compound inhibits the reaction [manganese chloride results in decreased expression of TH protein] (PMID 29778792)
- Agmatine inhibits the reaction [the compound results in increased expression of TNF protein] (PMID 30273971)

Compound: Valproic Acid (MeSH D014635)
